Usp53 (MGI:MGI:2139607)
GO-CAM causal activity model. Organism: Mus musculus.

Annotated activities:
- Usp53 acts causally upstream of or within neuron apoptotic process (occurs in cochlear outer hair cell) [mutant phenotype: PMID 26609154]
- Usp53 acts causally upstream of or within not protein deubiquitination [direct assay: PMID 26609154]
- Usp53 acts causally upstream of or within response to auditory stimulus [mutant phenotype: PMID 26609154]
- Usp53 acts causally upstream of or within action potential [mutant phenotype: PMID 26609154]
- Usp53 acts causally upstream of or within neuron apoptotic process (occurs in auditory hair cell) [mutant phenotype: PMID 26609154]
- Usp53 acts causally upstream of or within apoptotic process (occurs in Deiter's cell) [mutant phenotype: PMID 26609154]
- Usp53 acts causally upstream of or within sensory perception of sound [mutant phenotype: PMID 26609154]
- Usp53 has not deubiquitinase activity [direct assay: PMID 26609154]
- Usp53 has protein binding; input Tjp1 [physical interaction: PMID 26609154]
- Usp53 has protein binding; input Tjp2 [physical interaction: PMID 26609154]
Other statements:
- Usp53 (located in cell-cell junction) [direct assay: PMID 26609154]